Metabolic network of CcsR-dependent targets and influence on cell regulatory networks
A Cluster of Four Homologous Small RNAs Modulates C1 Metabolism and the Pyruvate Dehydrogenase Complex in Rhodobacter sphaeroides under Various Stress Conditions. Fabian Billenkamp, et al. J Bacteriol. 2015 May;197(10):1839-1852. PMC4402390, FIG 6

Metabolic network of CcsR-dependent targets and influence on cell regulatory networks. (A) After stress-dependent transcription, sRNAs CcsR1–4 repress flhR directly and thereby indirectly repress several genes with roles in C1 metabolism and electron transport. Moreover, CcsR1–4 influence pqqA expression through an unknown mechanism. FlhR is a transcriptional activator that has been shown to regulate adhI and cycI in R. sphaeroides (). cycB and fghA were demonstrated to be regulated by FlhR in P. denitrificans (), while xoxJ is located in an operon together with cycB in R. sphaeroides. Moreover, xoxJ and cycB also show FlhR dependence in R. sphaeroides and a dependence of the pyruvate dehydrogenase complex gene pdhB on FlhR is indicated. XoxF and XoxJ are potential methanol oxidation proteins. TCA, tricarboxylic acid cycle. (B) Under oxidative stress, thioredoxins and GSH help to prevent oxidative protein and lipid damage by interacting directly with oxidized residues and CcsR1–4 lead to repression of flhR. Through this, the stimulation of the AdhI pathway is indirectly decreased. In addition, the AdhI pathway is known to be regulated by PrrA and RfdR (, ). If protein oxidation is not sufficiently prevented, protein carbonylation occurs and reactive aldehydes are produced. These reactive aldehydes probably lead to activation of flhR and more AdhI is produced, which then, with the help of GSH, takes on a putative protective role in the oxidative stress response (). Through the influence of the CcsR RNAs, fine-tuning of GSH allocation in this network is achieved.

Possible Homo sapiens genes, matched automatically to the figure's text: PDHB, MT-CO1, CYC1
